Organism: Homo sapiens
Category: Physiological

## Proteins
Prostaglandin F2-alpha receptor (PTGFR, P43088); Guanine nucleotide-binding protein subunit alpha-15 (GNA15, P30679)

Pathway: CREB PATHWAY (PW123938)